Summary of the cGAS–STING pathway and potential pathogen evasion strategies
Conserved strategies for pathogen evasion of cGAS–STING immunity. James B Eaglesham, et al. Curr Opin Immunol. 2020 Oct;66:27-34. PMC7158794, F1

Summary of the cGAS–STING pathway and potential pathogen evasion strategies. Recognition of cytosolic double-stranded DNA triggers assembly of cGAS into DNA ladder structures, and liquid droplets. Oligomerization into a minimal 2:2 cGAS:DNA complex is required for activation to produce the second messenger 2′3′-cGAMP from ATP and GTP. 2′3′-cGAMP is subsequently recognized by STING which oligomerizes to form a signalosome complex and traffics to the ERGIC and perinuclear regions. This leads to recruitment of the downstream kinase TBK1 to promote innate immune signaling. Points in the pathway which are known (checked box) or potential (red open box) pathogen targets for restriction of cGAS–STING signaling are summarized on the right in the viral escape checklist.

Candidate Homo sapiens genes, from OCR of the figure and alias matching: CGAS, PTMS, RASA1, NFKB1, NFKB2, REL, RELA, RELB, SGCG, IFNA1, IFNA2, IFNA4, IFNA5, IFNA7, IFNA8, IFNA17, IFNB1, IFNA6, IFNA10, IFNA13, IFNA14, IFNA16, IFNA21, IFNW1, IFNK
